Relations of Homo sapiens SUSD4 in Comparative Toxicogenomics Database, through Pathway Commons

SUSD4 is affected by 17beta-estradiol [PMID 19619570, 31614463]; 2,3,7,8-tetrachlorodibenzodioxine [PMID 19619570, 32109520]; N(alpha)-methyl-L-tryptophan [PMID 31054353]; O-methyleugenol [PMID 32234424]; aflatoxin B1 [PMID 22100608, 30157460]; aflatoxin M1 [PMID 30928695]; aristolochic acid A [PMID 33212167]; benzo[a]pyrene [PMID 20498004, 22228805, 27901495, 30157460, 32234424]; bisphenol A [PMID 33376534]; bortezomib [PMID 20977926]; butanal [PMID 26079696]; cadmium dichloride [PMID 26472689]; clothianidin [PMID 31626844]; doxorubicin [PMID 29803840]; lead(0) [PMID 28903495]; paracetamol [PMID 26690555]; perfluorohexanesulfonic acid [PMID 25812627]; perfluorononanoic acid [PMID 25812627]; perfluorooctane-1-sulfonic acid [PMID 25812627]; perfluorooctanoic acid [PMID 25812627]; silicon dioxide [PMID 25895662, 34973136]; sodium arsenite [PMID 25879800, 34032870]; valproic acid [PMID 19101580, 24383497, 25979313, 28001369, 29154799].